Relations of Homo sapiens ZFP28 in Comparative Toxicogenomics Database, through Pathway Commons
This database curates links between chemicals and genes. Its gene-to-gene pairs are inferred by rule, often only because both genes are linked to the same chemical, so the cited papers may not show a direct effect.

ZFP28 has its expression controlled by NOG [PMID 27188386].
ZFP28 is affected by CGP 52608 [PMID 28238834]; arsenite(3-) [PMID 23974009]; benzo[a]pyrene [PMID 27901495]; bisphenol A [PMID 31601247]; cisplatin [PMID 27392435]; dorsomorphin [PMID 27188386]; fulvestrant [PMID 31601247]; phenylmercury acetate [PMID 26272509, 27188386]; sodium arsenite [PMID 25493608]; sunitinib [PMID 31533062]; testosterone [PMID 33359661]; valproic acid [PMID 29154799].
ZFP28 is in a complex with RORA.